# Enterobacteria phage DNA-packaging protein FI
KEGG ortholog K26965
Symbol: FI

## Pathways
* Virion - Bacteriophage lambda (map03258)

## Functional classification
* KEGG Orthology (KO) > Brite Hierarchies > Viral protein families > Viral proteins
* Viral proteins > dsDNA viruses (phages) > Escherichia phage

## References
* Murialdo H et al. Mutations in the terminase genes of bacteriophage lambda that bypass the necessity for FI. Mol Microbiol 24:937-52 (1997) PMID:9220002
